Summary of the molecular events triggered by TLR4 upon binding LPS
From gum inflammation to oral cancers: pyroptosis as the molecular torchbearer in periodontitis-driven carcinogenesis. Shabnam Ghasemzadeh, et al. Discov Oncol. 2025 Dec;16(NA). PMC12401865, F3

A summary of the molecular events triggered by TLR4 upon binding LPS. MD-2 facilitates this interaction, initiating a cascade involving adaptors like MyD88 and TRIF. This cascade activates molecules like IRAKs and TRAF6, leading to NF-κB activation and subsequent transcription of inflammatory genes, including NLRP3, pro-IL-1β, and pro-IL-18. Downstream adaptors also activate MAPK and ERK1/2 pathways, contributing to cytokine production, crucial in various inflammatory diseases’ progression

Candidate Homo sapiens genes, from OCR of the figure and alias matching: TLR4, TLR5, TRAF3, MYD88, TRAF6, TLR7, TLR8, IRF5, IRF7
Candidate Mus musculus genes, from OCR of the figure and alias matching: Tlr4, Tlr5, Traf3, Myd88, Traf6, Tlr7, Tlr8, Irf5, Irf7
